Operon: gapA-yeaD
Species: Escherichia coli K-12 MG1655
Database: RegulonDB 14.5
Location: 1862771-1864734, forward strand
Promoter sequences: the transcription start is the capital letter

Genes in order:
1. gapA (b1779): glyceraldehyde-3-phosphate dehydrogenase A
2. yeaD (b1780): putative aldose 1-epimerase YeaD

Transcription units:
- yeaD. Weak evidence.
- gapA, from promoter gapAp7, start -531 from gapA, sequence agtctttgatataacgaatggattcttcacttaccggttcgtagaaactgggccagccacAgccggaatcatacttggttt. Weak evidence, PMID 16115199.
- gapA, from promoter gapAp6, start -524 from gapA, sequence gatataacgaatggattcttcacttaccggttcgtagaaactgggccagccacagccggaAtcatacttggtttgggaatg. Weak evidence, PMID 16115199.
- gapA, from promoter gapAp (sigma38), start -36 from gapA, sequence gtcgcaatgattgacacgattccgcttgacgctgcgtaaggtttttgtaattttacaggcAaccttttattcactaacaaa; repressed by Cra. Weak evidence.
- gapA, yeaD, from promoter gapAp2 (sigma32), start -153 from gapA, sequence atcacatttttatcgtaattgccctttaaaattcggggcgccgaccccatgtggtctcaaGcccaaaggaagagtgaggcg; repressed by Cra. Weak evidence, PMID 16818608.
- gapA, from promoter gapAp1 (sigma70), start -36 from gapA, sequence gtcgcaatgattgacacgattccgcttgacgctgcgtaaggtttttgtaattttacaggcAaccttttattcactaacaaa; repressed by Cra. Weak evidence.
- gapA, from promoter gapAp3 (sigma70), start -174 from gapA, sequence tgcacctaaatcgtgatgaaaatcacatttttatcgtaattgccctttaaaattcggggcGccgaccccatgtggtctcaa; activated by CRP-cyclic-AMP; repressed by Cra. Weak evidence.
- gapA, from promoter gapAp4 (sigma70), start -245 from gapA, sequence tgactgattctaacaaaacattaacaccaactggcaaaattttgtcctaaacttgatctcGacgaaatggctgcacctaaa; repressed by Cra-β-D-fructofuranose 1-phosphate. Weak evidence.
